Curated chemical-gene interactions, Comparative Toxicogenomics Database
Organism: Mus musculus

Effects on cell and tissue processes:
- [[Polyethylenes results in increased abundance of Microplastics] which affects bile acid metabolic process] which results in decreased abundance of the compound, in Liver (PMID 40042913)

Compound: 3,7,12,19-tetrahydroxycholanoic acid (MeSH C096561)
